Ortholog: EF-hand domain-containing family member D1
KEGG ortholog K23921
Symbol: EFHD1

Functional classification:
  KEGG Orthology (KO) > Brite Hierarchies > Protein families: signaling and cellular processes > Domain-containing proteins not elsewhere classified
  Domain-containing proteins not elsewhere classified > EF-hand domain-containing proteins > Other EF-hand domain-containing proteins

Genes in model organisms:
  Homo sapiens (human): EFHD1
  Mus musculus (house mouse): Efhd1
  Rattus norvegicus (rat): Efhd1
  Danio rerio (zebrafish): efhd1

Cross-references:
  GO: 0061891

References:
  Hou T et al. Identification of EFHD1 as a novel Ca(2+) sensor for mitoflash activation. Cell Calcium 59:262-70 (2016) PMID:26975899
